A drug

Properties:
Formula: C20H25N3O2
Exact mass: 339.1947
Mol weight: 339.43

Efficacy:
Hemostatic, Oxytocic

Targets:
ADRA1
ADRA2

Pathways of the targets:
Calcium signaling pathway (hsa04020)
cGMP-PKG signaling pathway (hsa04022)
Neuroactive ligand-receptor interaction (hsa04080)
Vascular smooth muscle contraction (hsa04270)

Metabolism:
Enzyme: CYP3A4

Class:
Neuropsychiatric agent
DG01964  Ergot alkaloid
Metabolizing enzyme substrate
DG01633  CYP3A/CYP3A4 substrate
DG02913  CYP3A4 substrate

The drug described above: Methylergometrine (INN)
KEGG drug D08207
Also called: Ergotyl (TN)

Classification:
Anatomical Therapeutic Chemical (ATC) classification > G GENITO URINARY SYSTEM AND SEX HORMONES > G02 OTHER GYNECOLOGICALS > G02A UTEROTONICS > G02AB Ergot alkaloids > G02AB01 Methylergometrine
Drug groups > Neuropsychiatric agent > DG01964  Ergot alkaloid > DG00445  Methylergometrine
Drug groups > Metabolizing enzyme substrate > DG01633  CYP3A/CYP3A4 substrate > DG02913  CYP3A4 substrate > DG00445  Methylergometrine
Target-based classification of drugs > G Protein-coupled receptors > Rhodopsin family > Adrenaline > ADRA1
Target-based classification of drugs > G Protein-coupled receptors > Rhodopsin family > Adrenaline > ADRA2
Drug metabolizing enzymes and transporters [br08309.html] > Drug metabolizing enzymes

Comment:
Ergot alkaloid
ATC code: G02AB01
Chemical structure group: DG00445
Product (DG00445): D00680<JP/US>

Cross-references:
CAS: 113-42-8
PubChem: 96024895
PDB-CCD: H8D[PDBj]
LigandBox: D08207
NIKKAJI: J5.132B
